ELOC
Type: protein
Organism: Homo sapiens
Identifier: Q15369
Protein name: Elongin-C

Targets:
- ELOC is a component of BAF250b E3 ligase (complex). PMID 20086098
- ELOC is a component of Elongin E3-Cul-5 (complex). PMID 19300455
- ELOC is a component of VCB-Cul2 (complex). PMID 11574546
- ELOC up-regulates H1-1 by phosphorylation at Ser183. PMID 20551309
- ELOC down-regulates NOTCH4 by ubiquitination. PMID 22001063